MNXR170244: reaction in the MetaNetX namespace

Reaction: CMP + H(+) + 1,2-di-(9Z-octadecenoyl)-sn-glycero-3-phosphoethanolamine = CDP-ethanolamine + 1,2-di-(9Z-octadecenoyl)-sn-glycerol
Mass and charge balanced.
Compounds:
- CMP (MNXM1103302; chebi:60377), C9H12N3O8P, charge -2, SMILES NC1=NC(=O)N([C@@H]2O[C@H](COP(=O)([O-])[O-])[C@@H](O)[C@H]2O)C=C1
- H(+) (MNXM1; mnx:PROTON), H, charge 1, SMILES [H+]
- 1,2-di-(9Z-octadecenoyl)-sn-glycero-3-phosphoethanolamine (MNXM737425; chebi:74986), C41H78NO8P, charge 0, SMILES CCCCCCCC/C=C\CCCCCCCC(=O)OC[C@H](COP(=O)([O-])OCC[NH3+])OC(=O)CCCCCCC/C=C\CCCCCCCC
- CDP-ethanolamine (MNXM1103456; chebi:57876), C11H19N4O11P2, charge -1, SMILES NC1=NC(=O)N([C@@H]2O[C@H](COP(=O)([O-])OP(=O)([O-])OCC[NH3+])[C@@H](O)[C@H]2O)C=C1
- 1,2-di-(9Z-octadecenoyl)-sn-glycerol (MNXM741599; chebi:52333), C39H72O5, charge 0, SMILES CCCCCCCC/C=C\CCCCCCCC(=O)OC[C@H](CO)OC(=O)CCCCCCC/C=C\CCCCCCCC

The same reaction in each source database:
- Rhea 54248: CDP-ethanolamine + 1,2-di-(9Z-octadecenoyl)-sn-glycerol = 1,2-di-(9Z-octadecenoyl)-sn-glycero-3-phosphoethanolamine + CMP + H(+)
